Organism: Bos taurus
Source: PhosphoSitePlus regulatory sites

Modified sites with a known effect (1):
- S115 phosphorylation: EEEEEEEsILDTVLK | domain Synaphin | function: molecular association, regulation | protein binding: STX1A (induced) | note: SNARE complex summarized by Syntaxin binding. | PMID 17266930

Protein: CPLX2 (complexin 2)
Protein type: Vesicle
UniProt: P84088
